Ortholog: Kunitz-type protease inhibitor 2
KEGG ortholog K23421
Symbol: SPINT2

## Diseases
- Congenital diarrhea (H01174)

## Functional classification
- KEGG Orthology (KO) > Brite Hierarchies > Protein families: metabolism > Peptidases and inhibitors
- Peptidases and inhibitors > Peptidase inhibitors > Family I2: Kunitz - BPTI family

## Genes in model organisms
- Homo sapiens (human): SPINT2
- Mus musculus (house mouse): Spint2
- Rattus norvegicus (rat): Spint2
- Danio rerio (zebrafish): spint2

## Cross-references
- GO: 0004867

## References
- Kawaguchi T et al. Purification and cloning of hepatocyte growth factor activator inhibitor type 2, a Kunitz-type serine protease inhibitor. J Biol Chem 272:27558-64 (1997) PMID:9346890
